# PIAS1
Type: protein
Organism: Homo sapiens
Identifier: O75925
Protein name: E3 SUMO-protein ligase PIAS1

Curated causal relations that act on it:
CHUK (Inhibitor of nuclear factor kappa-B kinase subunit alpha) up-regulates the activity of PIAS1 by phosphorylation at Ser90 (SPMPATLsPSTIPQL).
  Evidence (PMID 17540171; Homo sapiens): In addition, we show that IKKalpha is associated with PIAS1 and mediates the S90 phosphorylation of PIAS1. Mutational studies indicate that Ser90 phosphorylation is required for PIAS1 to repress transcription.

CSNK2A1 (Casein kinase II subunit alpha) up-regulates PIAS1 by phosphorylation at Ser466 (VIDLTIDsSSDEEEE), Ser467 (IDLTIDSsSDEEEEE), Ser468 (DLTIDSSsDEEEEEP).
  Evidence (PMID 19217413; Homo sapiens): Ck2 phosphorylates serine residues adjacent to the sim of pias1 these findings show that the phosphosim module mediates binding to free sumo and sumo conjugates in a phosphorylation-dependent mode, with ck2 being the critical kinase involvedin this process.

MAPKAPK2 (MAP kinase-activated protein kinase 2) up-regulates PIAS1 by phosphorylation at Ser522 (DTSYINTsLIQDYRH).
  Evidence (PMID 23202365; Homo sapiens, skin): T he mitogen-activated protein kinase (mapk)-activated protein kinase-2 is a proinflammatory kinase and phosphorylates pias1 at the ser522 residue. Activation of mapk-activated protein kinase-2 enhances p53-sumoylation, but a pias1 phosphorylation mutant, pias1-s522a, abolished this p53-sumoylation, suggesting a critical role for pias1-s522 phosphorylation in its sumo ligase activity.

PRKAA1 (5'-AMP-activated protein kinase catalytic subunit alpha-1) up-regulates the activity of PIAS1 by phosphorylation at Ser510 (SPVSRTPsLPAVDTS).
  Evidence (PMID 27256105; Homo sapiens): Mechanically, we found that AMPKα1 directly phosphorylated protein inhibitor of activated STAT-1 (PIAS1), the SUMO E3-ligase of Runx2, at serine 510, to promote its SUMO E3-ligase activity. Finally, mutation of protein inhibitor of activated STAT-1 at serine 510 suppressed m

NDN (Necdin) destabilizes PIAS1 by binding.
  Evidence (PMID 24911587; Homo sapiens): Necdin bound to PIAS1 central domains that are highly conserved among PIAS family proteins and suppressed PIAS1-dependent sumoylation of the substrates STAT1 and PML (promyelocytic leukemia protein). Remarkably, necdin promoted degradation of PIAS1 via the ubiquitin-proteasome pathway. In transfected HEK293A cells, amino- and carboxyl-terminally truncated mutants of PIAS1 bound to necdin but failed to undergo necdin-dependent ubiquitination.

GSK3B (Glycogen synthase kinase-3 beta) destabilizes PIAS1 by phosphorylation at Ser13 (ELKQMVMsLRVSELQ), Ser17 (MVMSLRVsELQVLLG).
  Evidence (PMID 26157031; Mus musculus, MLE-12 cell): We discovered a ubiquitin E3 ligase, HECTD2, which ubiquitinated and mediated the degradation of PIAS1, thus increasing inflammation in an experimental pneumonia model. We found that GSK3β phosphorylation of PIAS1 provided a phosphodegron for HECTD2 targeting.

HECTD2 (Probable E3 ubiquitin-protein ligase HECTD2) destabilizes PIAS1 by polyubiquitination.
  Evidence (PMID 26157031; Homo sapiens, HEK-293 cell): We discovered a ubiquitin E3 ligase, HECTD2, which ubiquitinated and mediated the degradation of PIAS1, thus increasing inflammation in an experimental pneumonia model.